MNXR201262: arsenite methyltransferase

Reaction: 3 [thioredoxin]-dithiol + 3 S-adenosyl-L-methionine + arsenic triglutathione = 3 [thioredoxin]-disulfide + 3 S-adenosyl-L-homocysteine + 3 glutathione + trimethylarsine
Not balanced or not checked.
Compounds:
- [thioredoxin]-dithiol (MNXM1090213; rheaG:10698)
- S-adenosyl-L-methionine (MNXM1363767; chebi:59789), C15H23N6O5S, charge 1, SMILES C[S+](CC[C@H]([NH3+])C(=O)[O-])C[C@H]1O[C@@H](N2C=NC3=C2N=CN=C3N)[C@H](O)[C@@H]1O
- arsenic triglutathione (MNXM819597; chebi:183640), C30H45AsN9O18S3, charge -3, SMILES [NH3+][C@@H](CCC(=O)N[C@@H](CS[As](SC[C@H](NC(=O)CC[C@H]([NH3+])C(=O)[O-])C(=O)NCC(=O)[O-])SC[C@H](NC(=O)CC[C@H]([NH3+])C(=O)[O-])C(=O)NCC(=O)[O-])C(=O)NCC(=O)[O-])C(=O)[O-]
- [thioredoxin]-disulfide (MNXM1090214; rheaG:10700)
- S-adenosyl-L-homocysteine (MNXM1102167; chebi:57856), C14H20N6O5S, charge 0, SMILES NC1=NC=NC2=C1N=CN2[C@@H]1O[C@H](CSCC[C@H]([NH3+])C(=O)[O-])[C@@H](O)[C@H]1O
- glutathione (MNXM490899; chebi:57925), C10H16N3O6S, charge -1, SMILES [NH3+][C@@H](CCC(=O)N[C@@H](CS)C(=O)NCC(=O)[O-])C(=O)[O-]
- trimethylarsine (MNXM88044; chebi:27130), C3H9As, charge 0, SMILES C[As](C)C
EC numbers: 2.1.1.137 (arsenite methyltransferase)

The same reaction in each source database:
- Rhea 69432: arsenic triglutathione + 3 [thioredoxin]-dithiol + 3 S-adenosyl-L-methionine = trimethylarsine + 3 [thioredoxin]-disulfide + 3 glutathione + 3 S-adenosyl-L-homocysteine + 3 H(+)
